Regulator: NFIX (nuclear factor I X)
Species: Homo sapiens
Database: CollecTRI2
Regulator class: DNA-binding transcription factor
Content: signed links from curated resources and from text mining of abstracts (ExTRI2); counts in brackets are statements of an increase or a decrease

Activated targets (35):
- EPHA4 (EPH receptor A4): SIGNOR (2 up, 0 down); PMID 31838646
- ITGB1 (integrin subunit beta 1): ExTRI2; PMID 28871224
- SH3RF3 (SH3 domain containing ring finger 3): ExTRI2; PMID 36495291
- HMGA1 (high mobility group AT-hook 1): ExTRI2; PMID 34028135
- ROBO1 (roundabout guidance receptor 1): SIGNOR (2 up, 0 down); PMID 31838646
- MPL (MPL proto-oncogene, thrombopoietin receptor): ExTRI2 (4 up, 0 down); PMID 29430853, 24041575
- BCL11A (BCL11 transcription factor A): ExTRI2; PMID 35618846
- GDNF (glial cell derived neurotrophic factor): ExTRI2; PMID 25331604
- ERG (ETS transcription factor ERG): ExTRI2; PMID 24041575
- HMGB1P5 (high mobility group box 1 pseudogene 5): ExTRI2; PMID 11245470
- STMN1 (stathmin 1): ExTRI2; PMID 16757134
- CTSK (cathepsin K): ExTRI2; PMID 31740002
- NEUROD4 (neuronal differentiation 4): SIGNOR (2 up, 0 down); PMID 31838646
- CKM (creatine kinase, M-type): ExTRI2; PMID 20178747
- MECOM (MDS1 and EVI1 complex locus): ExTRI2; PMID 24041575
- IL6ST (interleukin 6 cytokine family signal transducer): ExTRI2; PMID 28871224
- EZR (ezrin): ExTRI2 (3 up, 0 down); PMID 32291386
- CLEC3B (C-type lectin domain family 3 member B): ExTRI2; PMID 17353270
- NEUROD1 (neuronal differentiation 1): SIGNOR (2 up, 0 down); PMID 31838646
- TIMP1 (TIMP metallopeptidase inhibitor 1): ExTRI2; PMID 28871224
- ENO3 (enolase 3): ExTRI2; PMID 20178747
- SLIT1 (slit guidance ligand 1): SIGNOR (2 up, 0 down); PMID 31838646
- CCL2 (C-C motif chemokine ligand 2): CytReg; PMID 16206198
- CHI3L1 (chitinase 3 like 1): TRRUST; PMID 21953450
- FOXJ1 (forkhead box J1): ExTRI2; PMID 29452604
- NR2C1 (nuclear receptor subfamily 2 group C member 1): ExTRI2; PMID 17010934
- ADAM10 (ADAM metallopeptidase domain 10): ExTRI2; PMID 33061643
- SLC5A5 (solute carrier family 5 member 5): ExTRI2; PMID 23675434
- TGFB1 (transforming growth factor beta 1): ExTRI2; PMID 35297529
- EPHA8 (EPH receptor A8): SIGNOR (2 up, 0 down); PMID 31838646
- MIR187 (microRNA 187): ExTRI2; PMID 36806197
- CSF1 (colony stimulating factor 1): ExTRI2; PMID 7576183, 8981362
- EPHA5 (EPH receptor A5): SIGNOR (2 up, 0 down); PMID 31838646
- TGFBR2 (transforming growth factor beta receptor 2): ExTRI2; PMID 36806197
- RBFOX3 (RNA binding fox-1 homolog 3): SIGNOR (2 up, 0 down); PMID 31838646

Repressed targets (31):
- CACNA1D (calcium voltage-gated channel subunit alpha1 D): ExTRI2; PMID 37186371
- CCNA2 (cyclin A2): ExTRI2; PMID 20952509, 30195770
- TNNC1 (troponin C1, slow skeletal and cardiac type): ExTRI2; PMID 36232654
- NPR2 (natriuretic peptide receptor 2): ExTRI2; PMID 30272140
- ID3 (inhibitor of DNA binding 3): ExTRI2, SIGNOR (0 up, 2 down); PMID 31838646, 38187542
- GSTP1 (glutathione S-transferase pi 1): ExTRI2 (0 up, 2 down); PMID 9325160
- CCNB1 (cyclin B1): ExTRI2; PMID 20952509, 30195770, 33359304
- BBX (BBX high mobility group box domain containing): ExTRI2 (0 up, 2 down); PMID 23852417
- MYH7B (myosin heavy chain 7B): ExTRI2; PMID 36232654
- SOX3 (SRY-box transcription factor 3): ExTRI2; PMID 25960350
- LINC00511 (long independently transcribed non-coding RNA 511): ExTRI2; PMID 31889903
- CCNE1 (cyclin E1): ExTRI2; PMID 30195770
- CACNA1C (calcium voltage-gated channel subunit alpha1 C): ExTRI2; PMID 37186371
- FOXO6 (forkhead box O6): SIGNOR (0 up, 2 down); PMID 31838646
- SOX9 (SRY-box transcription factor 9): ExTRI2, Pavlidis2021 (1 up, 3 down); PMID 23042739, 37433356
- ANOS1 (anosmin 1): SIGNOR (0 up, 2 down); PMID 31838646
- HGF (hepatocyte growth factor): GEREDB; PMID 10851080
- WNT5A (Wnt family member 5A): SIGNOR (0 up, 2 down); PMID 31838646
- MSTN (myostatin): ExTRI2; PMID 26923583
- ETV5 (ETS variant transcription factor 5): SIGNOR (0 up, 2 down); PMID 31838646
- MIR132 (microRNA 132): ExTRI2; PMID 32194140
- HSF1 (heat shock transcription factor 1): ExTRI2, GEREDB, NTNU Curated (0 up, 2 down); PMID 19337383
- TNF (tumor necrosis factor): ExTRI2; PMID 35297529
- PDGFA (platelet derived growth factor subunit A): ExTRI2; PMID 15297375
- CHEK2 (checkpoint kinase 2): ExTRI2; PMID 15044452
- GAS6 (growth arrest specific 6): SIGNOR (0 up, 2 down); PMID 31838646
- CEBPD (CCAAT enhancer binding protein delta): ExTRI2; PMID 9325160
- BCL2 (BCL2 apoptosis regulator): ExTRI2; PMID 29899543
- PAX6 (paired box 6): ExTRI2; PMID 25331604
- CDKN1A (cyclin dependent kinase inhibitor 1A): TRRUST; PMID 17130157
- CYP3A7 (cytochrome P450 family 3 subfamily A member 7): GEREDB, NTNU Curated (0 up, 2 down); PMID 19706729

Targets with no sign in the literature, given a positive sign by the database's default rules (30):
- CDC25A (cell division cycle 25A): ExTRI2; PMID 20952509
- ADRA1B (adrenoceptor alpha 1B): TFactS
- PITX2 (paired like homeodomain 2): ExTRI2, TFactS; PMID 20100814, 38187542
- TBX1 (T-box transcription factor 1): ExTRI2; PMID 38187542
- NFYC (nuclear transcription factor Y subunit gamma): ExTRI2; PMID 21784992
- GHR (growth hormone receptor): ExTRI2; PMID 7588264
- GRIA4 (glutamate ionotropic receptor AMPA type subunit 4): ExTRI2; PMID 29704264
- NKX2-3 (NK2 homeobox 3): ExTRI2; PMID 38187542
- NFYA (nuclear transcription factor Y subunit alpha): ExTRI2; PMID 26619802
- PITX1 (paired like homeodomain 1): ExTRI2; PMID 38187542
- SOX2 (SRY-box transcription factor 2): ExTRI2; PMID 38187542
- SMARCD3 (SWI/SNF related BAF chromatin remodeling complex subunit D3): ExTRI2; PMID 9165350, 36849558
- ITSN1 (intersectin 1): ExTRI2; PMID 30511336
- ZNF536 (zinc finger protein 536): ExTRI2; PMID 38187542
- TLR4 (toll like receptor 4): ExTRI2; PMID 34173813
- CDK1 (cyclin dependent kinase 1): ExTRI2; PMID 20952509
- AXL (AXL receptor tyrosine kinase): ExTRI2; PMID 33734566
- COL1A1 (collagen type I alpha 1 chain): ExTRI2; PMID 11037881
- RUNX1 (RUNX family transcription factor 1): ExTRI2; PMID 38187542
- HEY1 (hes related family bHLH transcription factor with YRPW motif 1): ExTRI2; PMID 30195713
- GRHL3 (grainyhead like transcription factor 3): ExTRI2; PMID 38187542
- REN (renin): NTNU Curated; PMID 12591615
- ALB (albumin): ExTRI2; PMID 8455618
- DLX2 (distal-less homeobox 2): ExTRI2; PMID 38187542
- CCNB2 (cyclin B2): ExTRI2; PMID 20952509
- GFAP (glial fibrillary acidic protein): ExTRI2; PMID 16565071, 21953450
- SERPINA3 (serpin family A member 3): ExTRI2; PMID 16565071
- MIR378E (microRNA 378e): ExTRI2; PMID 31888753
- TP63 (tumor protein p63): ExTRI2; PMID 38187542
- CDC25C (cell division cycle 25C): ExTRI2; PMID 20952509
